Curated chemical-gene interactions, Comparative Toxicogenomics Database
Organism: Homo sapiens

Interactions in context:
- the compound binds to and results in increased activity of AHR protein (PMID 28186253)

Compound: 2-nitroanthracene (MeSH C050590)
